A compound

Properties
Formula: C2H6S
Exact mass: 62.0190
Mol weight: 62.14

Reactions
S-Adenosyl-L-methionine + this compound <=> S-Adenosyl-L-homocysteine + Trimethylsulfonium (R02572, EC 2.1.1.96)
Trimethylsulfonium + Tetrahydrofolate <=> this compound + 5-Methyltetrahydrofolate (R02573, EC 2.1.1.19)
S,S-Dimethyl-beta-propiothetin <=> this compound + Acrylic acid (R02574, EC 4.4.1.3)
this compound + 2 Ferricytochrome c2 + H2O <=> Dimethyl sulfoxide + 2 Ferrocytochrome c2 + 2 H+ (R09500, EC 1.8.2.4)
this compound + Menaquinone + H2O <=> Dimethyl sulfoxide + Menaquinol (R09501, EC 1.8.5.3)
this compound + Oxygen + NADH + H+ <=> Methanethiol + Formaldehyde + NAD+ + H2O (R09786, EC 1.14.13.131)
S-Adenosyl-L-methionine + Methanethiol <=> S-Adenosyl-L-homocysteine + this compound (R11546, EC 2.1.1.334)
this compound + NADH + H+ + Oxygen <=> Dimethyl sulfoxide + NAD+ + H2O (R12319, EC 1.14.13.245)
S,S-Dimethyl-beta-propiothetin + H2O <=> this compound + 3-Hydroxypropanoate (R13452)
S,S-Dimethyl-beta-propiothetin + ATP + CoA <=> this compound + Propenoyl-CoA + ADP + Orthophosphate (R13453)

Pathways
Sulfur metabolism (map00920)
Metabolic pathways (map01100)
Microbial metabolism in diverse environments (map01120)
Sulfur cycle (map01320)

Modules
Dimethylsulfoniopropionate (DMSP) degradation, cleavage pathway, DMSP => acetyl-CoA (M00991)
Dimethylsulfoniopropionate (DMSP) degradation, cleavage pathway, DMSP => acrylate => acetyl-CoA (M00992)
Dimethylsulfoniopropionate (DMSP) degradation, cleavage pathway, DMSP => propionyl-CoA (M00993)

Name of this compound: Dimethyl sulfide
KEGG compound C00580
Also called: Methyl sulfide; Methyl thioether; DMS

Cross-references
CAS: 75-18-3
PubChem: 3859
ChEBI: 17437
PDB-CCD: MSM[PDBj]
J-GLOBAL: J1.443E
